(Man)1 (*)2
KEGG glycan G10541

[Properties]
Composition: (Man)1 (*)2

[Comment]
Same as: C00464

[Cross-references]
GlyTouCan: G44405PH
